MNXR196480: reaction in the MetaNetX namespace

Reaction: a factor VII + H2O = Factor-VIIa
Not balanced or not checked.
Compounds:
- a factor VII (MNXM17614; metacycM:Factor-VII)
- H2O (WATER; mnx:WATER), H2O, charge 0, SMILES [H]O[H]
- Factor-VIIa (MNXM17615; seedM:cpd27048)

The same reaction in each source database:
- ModelSEED rxn45183: H2O + Factor-VII = Factor-VIIa
